MNXR198925: reaction in the MetaNetX namespace

Reaction: diphosphate (MNXM11) + CO2 (MNXM13) + 2-Demethylmenaquinone 6 (MNXM6065) = octaprenyl diphosphate (MNXM1372304) + 1,4-dihydroxy-2-naphthoate (MNXM552)
Not balanced or not checked.
Compounds:
- diphosphate (MNXM11; chebi:33019), HO7P2, charge -3, SMILES [H]OP(=O)([O-])OP(=O)([O-])[O-]
- CO2 (MNXM13; chebi:16526), CO2, charge 0, SMILES O=C=O
- 2-Demethylmenaquinone 6 (MNXM6065; biggM:2dmmq6)
- octaprenyl diphosphate (MNXM1372304; chebi:53045), C40H68O7P2, charge 0, SMILES CC(C)=CCCC(C)=CCCC(C)=CCCC(C)=CCCC(C)=CCCC(C)=CCCC(C)=CCCC(C)=CCOP(=O)(O)OP(=O)(O)O
- 1,4-dihydroxy-2-naphthoate (MNXM552; chebi:11173), C11H7O4, charge -1, SMILES O=C([O-])C1=C(O)C2=C(C=CC=C2)C(O)=C1

The same reaction in each source database:
- BiGG DHNAOT2: CO2 CO2 + H+ + Diphosphate + 2-Demethylmenaquinone 6 = 1,4-Dihydroxy-2-naphthoate + All-trans-Octaprenyl diphosphate
